AGP2 (SGD:S000000336)
GO-CAM causal activity model. Organism: Saccharomyces cerevisiae S288C.

Annotated activities:
- AGP2 acts in positive regulation of polyamine transmembrane transport [mutant phenotype: PMID 23755272]
- AGP2 has no recorded molecular function [no data found: GO_REF:0000015]
- AGP2 acts in positive regulation of (R)-carnitine transmembrane transport [mutant phenotype: PMID 23755272]
Other statements:
- AGP2 (located in endoplasmic reticulum membrane) [direct assay: PMID 10545096]
- AGP2 (located in endoplasmic reticulum) [high throughput direct assay: PMID 26928762]
- AGP2 (located in fungal-type vacuole membrane) [direct assay: PMID 10545096]
- AGP2 (located in plasma membrane) [direct assay: PMID 10545096]